Compound: beta-D-Fructofuranosyl-alpha-D-mannopyranoside
KEGG compound C18068
Also called: Mannosylfructose

## Properties
* Formula: C12H22O11
* Exact mass: 342.1162
* Mol weight: 342.30

## Reactions
* beta-D-Fructofuranosyl-alpha-D-mannopyranoside 6F-phosphate + H2O <=> beta-D-Fructofuranosyl-alpha-D-mannopyranoside + Orthophosphate (R08982, EC 3.1.3.79)

## Cross-references
* PubChem: 96024286
* ChEBI: 51833
* J-GLOBAL: J2.206.067H
